Organism: Homo sapiens

Receptors in cell-cell communication lists:
- DCBLD2 (Discoidin, CUB and LCCL domain-containing protein 2): listed by Baccin 2019 (via LIANA), CellTalkDB, Cellinker (via LIANA), ConnectomeDB2025, EMBRACE (via LIANA), ICELLNET v2, LIANA consensus, LRdb, NicheNet v2, OmniPath ligrecextra, Ramilowski 2015, connectomeDB2020, iTALK; Semaphorin; plasma membrane ligand; literature supported; PMID 17213806
- PLXNB2 (Plexin-B2): listed by Cellinker (via LIANA), ConnectomeDB2025, NicheNet v2; inferred from the human pair; PMID 38781210
- PLXNB1 (Plexin-B1): listed by NicheNet v2

Ligand: SEMA4B
Protein name: Semaphorin-4B